TRNA-queuosine biosynthesis in Mannheimia succiniciproducens (strain KCTC 0769BP / MBEL55E)

Class: tRNA modification

Member: S-adenosylmethionine:tRNA ribosyltransferase-isomerase, gene queA (MS1558), UniProt Q65S95, EC 2.4.99.17
  7-aminomethyl-7-carbaguanosine(34) in tRNA + S-adenosyl-L-methionine = epoxyqueuosine(34) in tRNA + adenine + L-methionine + 2 H(+) [RHEA:32155]
  Location: Cytoplasm
  Function: Transfers and isomerizes the ribose moiety from AdoMet to the 7-aminomethyl group of 7-deazaguanine (preQ1-tRNA) to give epoxyqueuosine (oQ-tRNA).
  Evidence for the pathway: by sequence model
Member: NADPH-dependent 7-cyano-7-deazaguanine reductase, gene queF (MS1069), UniProt Q65TN4, EC 1.7.1.13
  7-aminomethyl-7-carbaguanine + 2 NADP(+) = 7-cyano-7-carbaguanine + 2 NADPH + 3 H(+) [RHEA:13409]
  Location: Cytoplasm
  Function: Catalyzes the NADPH-dependent reduction of 7-cyano-7-deazaguanine (preQ0) to 7-aminomethyl-7-deazaguanine (preQ1).
  Evidence for the pathway: by sequence model
Member: Queuine tRNA-ribosyltransferase, gene tgt (MS1559), UniProt Q65S94, EC 2.4.2.29
  7-aminomethyl-7-carbaguanine + guanosine(34) in tRNA = 7-aminomethyl-7-carbaguanosine(34) in tRNA + guanine [RHEA:24104]
  Cofactors: Zn(2+)
  Evidence for the pathway: by sequence model
